Reaction: UDP + Keratan sulfate I biosynthesis, precursor 10 = UDP-N-acetyl-alpha-D-glucosamine + Keratan sulfate I biosynthesis, precursor 9
Not balanced or not checked.
Compounds:
- UDP (MNXM1102128; chebi:58223), C9H11N2O12P2, charge -3, SMILES O=C1C=CN([C@@H]2O[C@H](COP(=O)([O-])OP(=O)([O-])[O-])[C@@H](O)[C@H]2O)C(=O)N1
- Keratan sulfate I biosynthesis, precursor 10 (MNXM11946; biggM:ksi_pre10)
- UDP-N-acetyl-alpha-D-glucosamine (MNXM1104529; chebi:57705), C17H25N3O17P2, charge -2, SMILES CC(=O)N[C@H]1[C@@H](OP(=O)([O-])OP(=O)([O-])OC[C@H]2O[C@@H](N3C=CC(=O)NC3=O)[C@H](O)[C@@H]2O)O[C@H](CO)[C@@H](O)[C@@H]1O
- Keratan sulfate I biosynthesis, precursor 9 (MNXM11980; biggM:ksi_pre9)

The same reaction in each source database:
- BiGG: H+ + Keratan sulfate I biosynthesis, precursor 10 + UDP C9H11N2O12P2 = Keratan sulfate I biosynthesis, precursor 9 + UDP-N-acetyl-D-glucosamine

Names: N-acetyllactosaminide beta-1,3-N-acetylglucosaminyltransferase, Golgi apparatus

Source identifiers: BiGG AG13T7g
MetaNetX MNXR95521
